MNXR195295: 5-(carboxyamino)imidazole ribonucleotide mutase

Reaction: PurE (MNXM1137159) + 5-amino-1-(5-phospho-D-ribosyl)imidazole-4-carboxylate (MNXM737371) = Enzyme-ligand complex (MNXM162296)
Not balanced or not checked.
Compounds:
- PurE (MNXM1137159; sabiorkM:2943)
- 5-amino-1-(5-phospho-D-ribosyl)imidazole-4-carboxylate (MNXM737371; chebi:77657), C9H12N3O9P, charge -2, SMILES NC1=C(C(=O)[O-])[NH+]=CN1[C@@H]1O[C@H](COP(=O)([O-])[O-])[C@@H](O)[C@H]1O
- Enzyme-ligand complex (MNXM162296; sabiorkM:29030)
EC numbers: 5.4.99.18 (5-(carboxyamino)imidazole ribonucleotide mutase)

The same reaction in each source database:
- SABIO-RK 15935: 1-(5-Phospho-D-ribosyl)-5-amino-4-imidazolecarboxylate + PurE = Enzyme-ligand complex
